Mode of miRNAs that regulate adipogenesis by modulating the canonical Wnt/Beta-catenin signaling pathway
A deep investigation into the adipogenesis mechanism: Profile of microRNAs regulating adipogenesis by modulating the canonical Wnt/β-catenin signaling pathway. Limei Qin, et al. BMC Genomics. 2010;11:320-320. PMC2895628, F5

The mode of miRNAs that regulate adipogenesis by modulating the canonical Wnt/β-catenin signaling pathway. (A) Predicted miRNAs targets in WNT signaling pathway such as Sfrp, Dkk, Frizzled, Gsk3, Apc and Dsh, resulting in the repression of adipogenesis; (B) Predicted miRNAs targets of WNT signaling pathway such as Wnt, Lrp, Axin and Tcf, resulting in activation of adipogenesis. This figure was modified from a previous report [].

Possible Homo sapiens genes, matched automatically to the figure's text: LRP5, LRP6, APC
